A biochemical reaction

[Equation]
2 S-Adenosyl-L-methionine + 8-Amino-8-demethylriboflavin <=> 2 S-Adenosyl-L-homocysteine + Roseoflavin

[Compounds]
* S-Adenosyl-L-methionine (C00019, C15H22N6O5S)
* S-Adenosyl-L-homocysteine (C00021, C14H20N6O5S)
* 8-Amino-8-demethylriboflavin (C21646, C16H19N5O6)
* Roseoflavin (C21647, C18H23N5O6)

[Substrate-product pairs]
* S-Adenosyl-L-methionine / S-Adenosyl-L-homocysteine (RC00003)
* 8-Amino-8-demethylriboflavin / Roseoflavin (RC03257)

Name of this reaction: S-adenosyl-L-methionine:8-amino-8-demethylriboflavin N,N-dimethyltransferase
KEGG reaction R11778

[Enzymes]
* 8-amino-8-demethylriboflavin N,N-dimethyltransferase (EC 2.1.1.343)

[Orthologs]
* 8-amino-8-demethylriboflavin N,N-dimethyltransferase (rosA, K22269)

[Comment]
* two-step reaction (see R11779+R11780)

[Cross-references]
* RHEA: 51947
